Changes in proteins involved in the oxidative stress metabolic pathway
Transcriptomic Analysis of Pichia pastoris (Komagataella phaffii) GS115 During Heterologous Protein Production Using a High-Cell-Density Fed-Batch Cultivation Strategy. Chengbo Zhang, et al. Front Microbiol. 2020;11:463. PMC7098997, F4

Candidate Homo sapiens genes, from OCR of the figure and alias matching: PTS, PEX5, PEX6, PEX1, PEX2, PEX14, PEX3, PEX19, PXMP4, MPV17, ACAA1
